Blood vessel development enabled by gmds and fcsk Drer
Organism: Danio rerio
Type: Gene Ontology causal activity model

Activities:
1. activity of gmds [mutant phenotype: PMID 34400136]
   is causally upstream of or within blood vessel development [mutant phenotype: PMID 34400136]
2. activity of fcsk [mutant phenotype: PMID 34400136]
   is causally upstream of or within blood vessel development [mutant phenotype: PMID 34400136]
3. activity of gmds [mutant phenotype: PMID 34400136]
   is causally upstream of or within regulation of Notch signaling pathway [mutant phenotype: PMID 34400136]
4. activity of gmds [mutant phenotype: PMID 34400136]
   is causally upstream of or within regulation of vascular associated smooth muscle cell proliferation [mutant phenotype: PMID 34400136]
Other statements:
- blood vessel development
- fcsk
- gmds
- molecular_function
- regulation of vascular associated smooth muscle cell proliferation

Gene products: fcsk, gmds